Caption: Influence of illumination with 565 nm on enzymes of the glycolytic pathway, citrate cycle and the glyoxylate shunt of dormant M. smegmatis.
Paper: The Effect of Antimicrobial Photodynamic Inactivation on the Protein Profile of Dormant Mycolicibacterium smegmatis Containing Endogenous Porphyrins. Denis M. Shashin, et al. Int J Mol Sci. 2023 Sep;24(18):13968. PMC10531400, F8
Pathway figure: Effect of Antimicrobial Photodynamic Inactivation on the Protein Profile of Dormant Mycolicibacterium smegmatis Containing Endogenous Porphyrins
